Reaction: ethanolamine + 20:0-18:2-PS = PE(20:0/18:2(9Z,12Z)) + L-serine
Mass and charge balanced.
Compounds:
- ethanolamine (MNXM218; chebi:57603), C2H8NO, charge 1, SMILES [NH3+]CCO
- 20:0-18:2-PS (MNXM32592; chebi:191349), C44H81NO10P, charge -1, SMILES CCCCC/C=C\C/C=C\CCCCCCCC(=O)O[C@H](COC(=O)CCCCCCCCCCCCCCCCCCC)COP(=O)([O-])OC[C@H]([NH3+])C(=O)[O-]
- PE(20:0/18:2(9Z,12Z)) (MNXM32591; chebi:170675), C43H82NO8P, charge 0, SMILES CCCCC/C=C\C/C=C\CCCCCCCC(=O)O[C@H](COC(=O)CCCCCCCCCCCCCCCCCCC)COP(=O)(O)OCCN
- L-serine (MNXM737787; chebi:33384), C3H7NO3, charge 0, SMILES [NH3+][C@@H](CO)C(=O)[O-]

The same reaction in each source database:
- ModelSEED: L-Serine + 1-20:0-2-18:2-phosphatidylethanolamine = Aminoethanol + 1-20:0-2-18:2-phosphatidylserine

Names: L-serine-phosphatidylethanolamine phosphatidyltransferase; L-1-phosphatidylethanolamine:L-serine phosphatidyltransferase; PTDSS2 (gene name); RXN-1382.c.metaexp.CPD-8383_CPD-8397; phosphatidylserine synthase 2; serine-exchange enzyme II; RXN-1382.e.metaexp.CPD-8383_CPD-8397
EC numbers: 2.7.8.29 (L-serine-phosphatidylethanolamine phosphatidyltransferase)
Source identifiers: ModelSEED rxn23686, ModelSEED rxn37205
MetaNetX MNXR176700
